MNXR95051: LalaDgluMdapDala (pentapeptide) transport via diffusion (extracellular to periplasm)

Reaction: L-alanine-D-glutamate-meso-2,6-diaminoheptanedioate-D-alanine (MNXM59271) [side 1] = L-alanine-D-glutamate-meso-2,6-diaminoheptanedioate-D-alanine (MNXM59271) [side 2]
Mass and charge balanced. Transport between compartments.
Compounds:
- L-alanine-D-glutamate-meso-2,6-diaminoheptanedioate-D-alanine (MNXM59271; biggM:LalaDgluMdapDala), C18H30N5O9, charge -1, SMILES CC([NH3+])C(=O)NC(CCCC(NC(=O)CCC(NC(=O)C(C)[NH3+])C(=O)[O-])C(=O)[O-])C(=O)[O-]

The same reaction in each source database:
- BiGG 4PEPTtex (LalaDgluMdapDala (pentapeptide) transport via diffusion (extracellular to periplasm)): L-alanine-D-glutamate-meso-2,6-diaminoheptanedioate-D-alanine [periplasm] = L-alanine-D-glutamate-meso-2,6-diaminoheptanedioate-D-alanine [extracellular]
- BiGG EX_LalaDgluMdapDala_e (L-alanine-D-glutamate-meso-2,6-diaminoheptanedioate-D-alanine exchange): L-alanine-D-glutamate-meso-2,6-diaminoheptanedioate-D-alanine [model boundary] = L-alanine-D-glutamate-meso-2,6-diaminoheptanedioate-D-alanine [extracellular]
- ModelSEED rxn08009 (LalaDgluMdapDala (pentapeptide) transport via diffusion (extracellular to periplasm); 4PEPTtex; LalaDgluMdapDala (pentapeptide) transport via diffusion): L-alanine-D-glutamate-meso-2,6-diaminoheptanedioate-D-alanine [inside] = L-alanine-D-glutamate-meso-2,6-diaminoheptanedioate-D-alanine [outside]
